# WTM2 regulon

Organism: Saccharomyces cerevisiae S288c
Source: YEASTRACT+
Targets: 169 genes: 0 with DNA binding evidence, 169 with expression evidence, 0 with both
Sign: positive means that the factor raises the gene's expression

Microarray analysis - WT vs TF Deletion (indirect evidence; Reimand 2010, PMID 20385592). Strain BY4741; S288C; R1158. Condition: Standard YPD conditions Dataset ewxtracted from The Longhorn Array Database (LAD). Transcription factor gene deletion. Genes positively regulated (71):
YBR089W, CKS1, RRP7, PCL2, TRM3, FYV1, YDR094W, DYN2, FDC1, YEL010W, SMB1, VHR2, YER135C, CCA1, CDC14, QCR6, IRC6, MCY1, YGR079W, NOP19, IPI1, YHR212C, DSN1, NUC1, ASF1,
MOG1, NNF1, RSM7, TDA4, BAT2, RRN3, RAD27, MTD1, HIF1, MLO50, ICT1, YLR101C, YLR108C, TOS4, LSM3, PDP3, DAT1, YOX1, YML6, CDC5, UTP15, FDO1, SPT21, CLN1, STB1,
PCL1, SSU72, PSD1, NAF1, DMA2, OCA1, RHO2, CSI2, BUB3, WHI2, SGO1, CDC21, UFE1, WTM2, HSH49, FRT1, VIK1, YPL136W, SWI1, ALE2, NFT1

Microarray analysis - WT vs TF Deletion (indirect evidence; Reimand 2010, PMID 20385592). Strain BY4741; S288C; R1158. Condition: Standard YPD conditions Dataset ewxtracted from The Longhorn Array Database (LAD). Transcription factor gene deletion. Genes negatively regulated (98):
PHO5, TPS1, SSE2, SDS24, UBX7, YBR287W, YCL042W, GLK1, HSP30, GYP7, STP4, BSC1, YDL023C, GPD1, PST1, TPS2, YDR222W, PMP3, GLC3, KRE29, RGI1, SPI1, GSY1, IGD1, COG1,
OLE1, STF2, TPO2, YGR139W, SOL4, RIE1, AIM17, SLT2, PCL7, NRE1, VTH2, IRC9, YJL017W, SFK1, GPX1, HSP104, COX19, YPS1, YPS3, YLR177W, TFS1, SYM1, YLR252W, YLR257W, GSY2,
YLR297W, YLR374C, STP3, PUN1, MSC1, NDI1, TSL1, MSS1, RCH1, ISF1, YMR084W, YMR103C, YPK2, PGM2, GAT2, NDE1, YMR181C, GAD1, TDA1, CHS1, YGP1, YNL115C, CIT1, ARE2, YNR066C,
PFK27, IZH4, IZH2, ECM3, STE13, HRK1, TPO4, FRE5, YPL247C, USV1, ATG29, CQD1, YDC1, HST2, CIP1, YLH47, UIP3, KTD1, GPI18, YRO2, BAP2, NET1, UBX6

Systematic name: YOR229W
Product: transcriptional modulator
